Organism: Coxiella burnetii (strain CbuK_Q154) (Coxiella burnetii (strain Q154))

Sub-pathway: 3-deoxy-D-manno-octulosonate from D-ribulose 5-phosphate
Step 2 of 3: 2-dehydro-3-deoxyphosphooctonate aldolase, gene kdsA (CbuK_0335), UniProt B6J4X2, EC 2.5.1.55
  D-arabinose 5-phosphate + phosphoenolpyruvate + H2O = 3-deoxy-alpha-D-manno-2-octulosonate-8-phosphate + phosphate [RHEA:14053]
  Location: Cytoplasm
  Evidence for the pathway: by sequence model

Pathway: 3-deoxy-D-manno-octulosonate biosynthesis (carbohydrate biosynthesis) in Coxiella burnetii (strain CbuK_Q154) (Coxiella burnetii (strain Q154)).
